Pathway: GMP biosynthesis
Organism: Xanthomonas campestris pv. campestris (strain 8004)

Class: Purine metabolism

Sub-pathway: GMP from XMP (L-Gln route)
Step 1 of 1: GMP synthase [glutamine-hydrolyzing], gene guaA (XC_1935), UniProt Q4UVC5, EC 6.3.5.2
  XMP + L-glutamine + ATP + H2O = GMP + L-glutamate + AMP + diphosphate + 2 H(+) [RHEA:11680]
  Function: Catalyzes the synthesis of GMP from XMP.
  Evidence for the pathway: by sequence model
